Peptidoglycan biosynthesis in Haemophilus influenzae (strain PittEE)

Class: Cell wall biogenesis

Member: D-alanine--D-alanine ligase, gene ddl (CGSHiEE_06350), UniProt A5UCW6, EC 6.3.2.4
  2 D-alanine + ATP = D-alanyl-D-alanine + ADP + phosphate + H(+) [RHEA:11224]
  Cofactors: Mg(2+), Mn(2+)
  Location: Cytoplasm
  Function: Cell wall formation.
  Evidence for the pathway: by sequence model
Member: Phospho-N-acetylmuramoyl-pentapeptide-transferase, gene mraY (CGSHiEE_06375), UniProt A5UCX1, EC 2.7.8.13
  UDP-N-acetyl-alpha-D-muramoyl-L-alanyl-gamma-D-glutamyl-meso-2,6-diaminopimeloyl-D-alanyl-D-alanine + di-trans,octa-cis-undecaprenyl phosphate = di-trans,octa-cis-undecaprenyl diphospho-N-acetyl-alpha-D-muramoyl-L-alanyl-D-glutamyl-meso-2,6-diaminopimeloyl-D-alanyl-D-alanine + UMP [RHEA:28386]
  Cofactors: Mg(2+)
  Location: Cell inner membrane; Multi-pass membrane protein
  Function: Catalyzes the initial step of the lipid cycle reactions in the biosynthesis of the cell wall peptidoglycan: transfers peptidoglycan precursor phospho-MurNAc-pentapeptide from UDP-MurNAc-pentapeptide onto the lipid carrier undecaprenyl phosphate, yielding undecaprenyl-pyrophosphoryl-MurNAc-pentapeptide, known as lipid I.
  Evidence for the pathway: by sequence model
Member: Biosynthetic peptidoglycan transglycosylase, gene mtgA (CGSHiEE_07905), UniProt A5UDP3, EC 2.4.99.28
  [GlcNAc-(1->4)-Mur2Ac(oyl-L-Ala-gamma-D-Glu-L-Lys-D-Ala-D-Ala)](n)-di-trans,octa-cis-undecaprenyl diphosphate + beta-D-GlcNAc-(1->4)-Mur2Ac(oyl-L-Ala-gamma-D-Glu-L-Lys-D-Ala-D-Ala)-di-trans,octa-cis-undecaprenyl diphosphate = [GlcNAc-(1->4)-Mur2Ac(oyl-L-Ala-gamma-D-Glu-L-Lys-D-Ala-D-Ala)](n+1)-di-trans,octa-cis-undecaprenyl diphosphate + di-trans,octa-cis-undecaprenyl diphosphate + H(+) [RHEA:23708]
  Location: Cell inner membrane; Single-pass membrane protein
  Function: Peptidoglycan polymerase that catalyzes glycan chain elongation from lipid-linked precursors.
  Evidence for the pathway: by sequence model
Member: UDP-N-acetylglucosamine 1-carboxyvinyltransferase, gene murA (CGSHiEE_06660), UniProt A5UD24, EC 2.5.1.7
  phosphoenolpyruvate + UDP-N-acetyl-alpha-D-glucosamine = UDP-N-acetyl-3-O-(1-carboxyvinyl)-alpha-D-glucosamine + phosphate [RHEA:18681]
  Location: Cytoplasm
  Function: Cell wall formation. Adds enolpyruvyl to UDP-N-acetylglucosamine.
  Evidence for the pathway: by sequence model
Member: UDP-N-acetylmuramate--L-alanine ligase, gene murC (CGSHiEE_06355), UniProt A5UCW7, EC 6.3.2.8
  UDP-N-acetyl-alpha-D-muramate + L-alanine + ATP = UDP-N-acetyl-alpha-D-muramoyl-L-alanine + ADP + phosphate + H(+) [RHEA:23372]
  Location: Cytoplasm
  Function: Cell wall formation.
  Evidence for the pathway: by sequence model
Member: UDP-N-acetylmuramoylalanine--D-glutamate ligase, gene murD (CGSHiEE_06370), UniProt A5UCX0, EC 6.3.2.9
  UDP-N-acetyl-alpha-D-muramoyl-L-alanine + D-glutamate + ATP = UDP-N-acetyl-alpha-D-muramoyl-L-alanyl-D-glutamate + ADP + phosphate + H(+) [RHEA:16429]
  Location: Cytoplasm
  Evidence for the pathway: by sequence model
Member: UDP-N-acetylmuramoyl-L-alanyl-D-glutamate--2,6-diaminopimelate ligase, gene murE (CGSHiEE_06385), UniProt A5UCX3, EC 6.3.2.13
  UDP-N-acetyl-alpha-D-muramoyl-L-alanyl-D-glutamate + meso-2,6-diaminopimelate + ATP = UDP-N-acetyl-alpha-D-muramoyl-L-alanyl-gamma-D-glutamyl-meso-2,6-diaminopimelate + ADP + phosphate + H(+) [RHEA:23676]
  Cofactors: Mg(2+)
  Location: Cytoplasm
  Evidence for the pathway: by sequence model
Member: UDP-N-acetylglucosamine--N-acetylmuramyl-(pentapeptide) pyrophosphoryl-undecaprenol N-acetylglucosamine transferase, gene murG (CGSHiEE_06360), UniProt A5UCW8, EC 2.4.1.227
  di-trans,octa-cis-undecaprenyl diphospho-N-acetyl-alpha-D-muramoyl-L-alanyl-D-glutamyl-meso-2,6-diaminopimeloyl-D-alanyl-D-alanine + UDP-N-acetyl-alpha-D-glucosamine = di-trans,octa-cis-undecaprenyl diphospho-[N-acetyl-alpha-D-glucosaminyl-(1->4)]-N-acetyl-alpha-D-muramoyl-L-alanyl-D-glutamyl-meso-2,6-diaminopimeloyl-D-alanyl-D-alanine + UDP + H(+) [RHEA:31227]
  Location: Cell inner membrane; Peripheral membrane protein; Cytoplasmic side
  Function: Cell wall formation. Catalyzes the transfer of a GlcNAc subunit on undecaprenyl-pyrophosphoryl-MurNAc-pentapeptide (lipid intermediate I) to form undecaprenyl-pyrophosphoryl-MurNAc-(pentapeptide)GlcNAc (lipid intermediate II).
  Evidence for the pathway: by sequence model
Member: Glutamate racemase, gene murI (CGSHiEE_03340), UniProt A5UBE2, EC 5.1.1.3
  L-glutamate = D-glutamate [RHEA:12813]
  Evidence for the pathway: by sequence model
